Reaction: dTDP-beta-L-rhamnose (MNXM1106112) + kaempferol (MNXM1672) = dTDP (MNXM152) + H(+) (MNXM1) + kaempferol 3-O-alpha-L-rhamnoside (MNXM735524)
Mass and charge balanced.
Compounds:
- dTDP-beta-L-rhamnose (MNXM1106112; chebi:57510), C16H24N2O15P2, charge -2, SMILES CC1=CN([C@H]2C[C@H](O)[C@@H](COP(=O)([O-])OP(=O)([O-])O[C@H]3O[C@@H](C)[C@H](O)[C@@H](O)[C@H]3O)O2)C(=O)NC1=O
- kaempferol (MNXM1672; chebi:58573), C15H9O6, charge -1, SMILES O=C1C([O-])=C(C2=CC=C(O)C=C2)OC2=C1C(O)=CC(O)=C2
- dTDP (MNXM152; chebi:58369), C10H13N2O11P2, charge -3, SMILES CC1=CN([C@H]2C[C@H](O)[C@@H](COP(=O)([O-])OP(=O)([O-])[O-])O2)C(=O)NC1=O
- H(+) (MNXM1; mnx:PROTON), H, charge 1, SMILES [H+]
- kaempferol 3-O-alpha-L-rhamnoside (MNXM735524; chebi:144433), C21H19O10, charge -1, SMILES C[C@@H]1O[C@@H](OC2=C(C3=CC=C(O)C=C3)OC3=C(C2=O)C(O)=CC([O-])=C3)[C@H](O)[C@H](O)[C@H]1O

The same reaction in each source database:
- ModelSEED: dTDP-rhamnose + Kaempferol = dTDP + kaempferol-3-O-rhamnopyranoside

Names: RXN1F-474.c
EC numbers: 2.4.1.-
Source identifiers: ModelSEED rxn26526
MetaNetX MNXR177793
